urocanate reductase
Rhea reaction RHEA:36059

Enzyme classification: EC 1.3.99.33, urocanate reductase
Equation: dihydrourocanate + A = urocanate + AH2
Participants:
- dihydrourocanate: CHEBI:72991; formula C6H7N2O2, charge -1; SMILES O=C([O-])CCc1c[nH]cn1
- A [hydrogen acceptor]: CHEBI:13193; formula R, charge 0; SMILES *
- urocanate: CHEBI:27247; formula C6H5N2O2, charge -1; SMILES O=C([O-])C=Cc1c[nH]cn1
- AH2 [hydrogen donor]: CHEBI:17499; formula H2R, charge 0; SMILES [H]*[H]
Reaction SMILES (left to right): O=C([O-])CCC1=CNC=N1.*>>[H]C(C(=O)[O-])=C([H])C1=CNC=N1.[H]*[H]
Status: approved, chemically balanced.
Cross-references: MetaCyc RXN-14236; KEGG R10330

Enzymes curated in Swiss-Prot (6 proteins, 6 organisms):
- Shewanella oneidensis (strain ATCC 700550 / JCM 31522 / CIP 106686 / LMG 19005 / NCIMB 14063 / MR-1): urdA, Urocanate reductase (Q8CVD0; experimental; PMID:23078170)
- Eggerthella lenta (strain ATCC 25559 / DSM 2243 / CCUG 17323 / JCM 9979 / KCTC 3265 / NCTC 11813 / VPI 0255 / 1899 B) (Eubacterium lentum): urdA, Urocanate reductase (C8WLE3; curator inference; PMID:30401435)
- Lactiplantibacillus plantarum (strain ATCC BAA-793 / NCIMB 8826 / WCFS1) (Lactobacillus plantarum): urdA, Urocanate reductase (F9UNH3; curator inference; PMID:30401435)
- Limosilactobacillus fermentum (strain NBRC 3956 / LMG 18251) (Lactobacillus fermentum): urdA, Urocanate reductase (B2GCE0; curator inference; PMID:30401435)
- Streptococcus mutans serotype c (strain ATCC 700610 / UA159): urdA, Urocanate reductase (Q8DW88; curator inference; PMID:30401435)
- Streptococcus parasanguinis (strain ATCC 15912 / DSM 6778 / CIP 104372 / LMG 14537): urdA, Urocanate reductase (F8DIF2; curator inference; PMID:30401435)

Literature: PMID:23078170
